Relations of Homo sapiens ATF5 in Comparative Toxicogenomics Database, through Pathway Commons
Pathway Commons computed the links between genes from records about chemicals. Many just mean that two genes share a chemical or a treatment in the cited papers.

ATF5 controls expression of DDIT3 [PMID 20654631]; MCL1 [PMID 28861715].
ATF5 has its expression controlled by DNM1L [PMID 37748667]; NOG [PMID 27188386].
ATF5 is affected by 17beta-estradiol [PMID 23373633]; 2,3,7,8-tetrachlorodibenzodioxine [PMID 21296121, 33387578]; 2-methylcholine [PMID 21179406]; 5-aza-2'-deoxycytidine [PMID 23300844]; AM-251 [PMID 16500647]; Aroclor 1254 [PMID 17851650]; CGP 52608 [PMID 28238834]; Copper [PMID 31162603]; Enterolactone [PMID 19167446]; N(alpha)-methyl-L-tryptophan [PMID 31054353]; N-methyl-4-phenylpyridinium [PMID 24810058, 28801915]; Resveratrol [PMID 23557933]; S-(1,2-dichlorovinyl)-L-cysteine [PMID 36576512]; Selenium [PMID 19244175]; Vincristine [PMID 23649840]; Vitamin E [PMID 19244175]; XAV939 [PMID 37748667]; Zinc deficiency [PMID 16979875]; aflatoxin B1 [PMID 19770486, 27153756, 33354967]; all-trans-retinoic acid [PMID 23724009]; antimycin A [PMID 33512557]; aristolochic acid A [PMID 33212167]; arsenite(3-) [PMID 22959463]; azoxystrobin [PMID 33512557]; bisphenol A [PMID 31601247].
ATF5 is affected by bortezomib [PMID 17898295]; butyric acid [PMID 34581912]; cadmium atom [PMID 35301059]; calcitriol [PMID 26485663]; chelator [PMID 31162603]; cisplatin [PMID 23300844]; cobalt dichloride [PMID 22941251]; coumestrol [PMID 19167446]; cyclophosphamide [PMID 17403535]; cyclosporin A [PMID 19770486, 25562108, 27989131]; deguelin [PMID 33512557]; dexamethasone [PMID 22733784, 25047013]; disodium selenite [PMID 24383545]; dorsomorphin [PMID 27188386]; entinostat [PMID 26272509, 27188386]; fenpyroximate [PMID 33512557]; isotretinoin [PMID 18769122]; ivermectin [PMID 28942281]; leflunomide [PMID 28988120]; methylmercury chloride [PMID 28001369]; nickel atom [PMID 24768652, 25583101]; p-chloromercuribenzoic acid [PMID 26272509, 27188386]; paclitaxel [PMID 15000894]; phenylmercury acetate [PMID 27188386]; phorbol 13-acetate 12-myristate [PMID 16979875].
ATF5 is affected by picoxystrobin [PMID 33512557]; silicon dioxide [PMID 25895662]; sodium arsenite [PMID 18055463]; sunitinib [PMID 31533062]; tebufenpyrad [PMID 33512557]; thapsigargin [PMID 22378314, 24648495, 28942281]; thifluzamide [PMID 33512557]; trichostatin A [PMID 24935251, 28542535]; tunicamycin [PMID 22378314, 28942281, 29453283]; valproic acid [PMID 17292431, 22083351, 24935251, 25979313, 29154799]; vorinostat [PMID 18769122, 27188386]; zoledronic acid [PMID 24714768].
ATF5 is in a complex with RORA.